Data on one enzyme class from the literature (BRENDA)

Grant, G.A. A new family of 2-hydroxyacid dehydrogenases (1989), Biochem. Biophys. Res. Commun., 165, 1371-1374.
Organisms: Escherichia coli

Schoenlein, P.V.; Roa, B.B.; Winkler, M.E. Divergent transcription of pdxB and homology between the pdxB and serA gene products in Escherichia coli K-12 (1989), J. Bacteriol., 171, 6084-6092.
Organisms: Escherichia coli
Natural substrates and products: pdxB is the first gene in the pdxB-hisT operon

Lam, H.M.; Winkler, M.E. Metabolic relationships between pyridoxine (vitamin B6) and serine biosynthesis in Escherichia coli K-12 (1990), J. Bacteriol., 172, 6518-6528.
Organisms: Escherichia coli
Natural substrates and products: erythronate-4-phosphate + NAD+ -> (3R)-3-hydroxy-2-oxo-4-phosphonooxybutanoate + NADH (reaction in pathway leading from erythrose-4-phosphate and glutamate to nitrogen 1 and carbon 5,5', and 6 of the pyridoxine ring)

Pease, A.J.; Roa, B.R.; Luo, W.; Winkler, M.E. Positive growth rate-dependent regulation of the pdxA, ksgA, and pdxB genes of Escherichia coli K-12 (2002), J. Bacteriol., 184, 1359-1369.
Organisms: Escherichia coli
Natural substrates and products: the enzyme mediates a step in the biosynthesis of the coenzyme pyridoxal 5'-phosphate. Transcription of pdxB gene is positively growth rate regulated. PdxB-specific transcript remains unchanged during amino acid starvation in wild-type and relA mutant strains

Ha, J.Y.; Lee, J.H.; Kim, K.H.; Kim, D.J.; Lee, H.H.; Kim, H.K.; Yoon, H.J.; Suh, S.W. Overexpression, crystallization and preliminary X-ray crystallographic analysis of erythronate-4-phosphate dehydrogenase from Pseudomonas aeruginosa (2006), Acta Crystallogr. Sect. F, 62, 139-141.
Organisms: Pseudomonas aeruginosa
Substrates and products: erythronate-4-phosphate + NAD+ -> 3-hydroxy-4-phospho-hydroxy-alpha-ketobutyrate + NADH
Cofactors: NAD+
Subunits: homodimer (2 * 42 067, enzyme including a C-terminal tag, enzyme consists of two identical 380-residue subunits)
Molecular weight: 83000 Da (estimated by dynamic light-scattering analysis)
Crystal structure: hanging-drop vapour diffusion at 24°C K using 0.7 M ammonium dihydrogen phosphate, 0.4 M ammonium tartrate, 0.1 M sodium citrate pH 5.6 and 10 mM cupric chloride
Cloning: expressed in Escherichia coli
Purification: metal-chelate chromatography on Ni-NTA resin and size exclusion chromatography

Ha, J.Y.; Lee, J.H.; Kim, K.H.; Kim, d.o..J.; Lee, H.H.; Kim, H.K.; Yoon, H.J.; Suh, S.W. Crystal structure of D-erythronate-4-phosphate dehydrogenase complexed with NAD (2007), J. Mol. Biol., 366, 1294-1304.
Organisms: Pseudomonas aeruginosa
Reaction and mechanism: 4-phospho-D-erythronate + NAD+ = (3R)-3-hydroxy-2-oxo-4-phosphooxybutanoate + NADH + H+ (substrate recognition and catalytic mechanism, PdxB contains the conserved His254/Glu237/Arg208 triad)
Natural substrates and products: 4-phospho-D-erythronate + NAD+ -> (3R)-3-hydroxy-2-oxo-4-phosphooxybutanoate + NADH (the enzyme is involved in biosynthesis of pyridoxal-5'-phosphate)
Substrates and products: 4-phospho-D-erythronate + NAD+ -> (3R)-3-hydroxy-2-oxo-4-phosphooxybutanoate + NADH; active site and ligand binding structure, overview
Cofactors: NAD+ (NAD+ is bound to the C-terminal side of the beta-sheet of the nucleotide-binding domain in both subunits of PdxB, binding structure, overview)
Subunits: dimer (homodimer, each subunit consists of three structural domains: the lid domain, the nucleotide-binding domain, and the C-terminal dimerization domain with a unique fold responsible for the dimerization, crystal structure analysis, overview)
Crystal structure: purified recombinant C-terminally His8-tagged and selenomethionine-labeled enzyme, subunit A is bound with NAD+ and a phosphate ion, while subunit B, with a more open active site cleft, is bound with NAD+ and L(+)-tartrate, cryoprotection by 30% glycerol, X-ray diffraction structure determination and analysis at 2.3 A resolution, asymmetric subunit conformation and strucure comparison, overview

Rudolph, J.; Kim, J.; Copley, S.D. Multiple turnovers of the nicotino-enzyme PdxB require alpha-keto acids as cosubstrates (2010), Biochemistry, 49, 9249-9255.
Organisms: Escherichia coli, Escherichia coli JW2317
Natural substrates and products: 2-oxoglutarate + NAD+ -> D-2-hydroxyglutaric acid + NADH + H+ [Escherichia coli, Escherichia coli JW2317]; 4-phospho-D-erythronate + NAD+ -> 2-oxo-3-hydroxy-4-phospho-butanoate + NADH [Escherichia coli, Escherichia coli JW2317]; 4-phospho-D-erythronate + NAD+ <=> 3-hydroxy-2-oxo-4-(phosphonooxy)butanoate + NADH + H+ [Escherichia coli, Escherichia coli JW2317]; 2,6-dichloroindolphenol, N-nitrosodimethylamine, and methylene blue cannot be reduced in the presence of the enzyme and 4-phospho-D-erythronate [Escherichia coli, Escherichia coli JW2317]; oxaloacetic acid + NAD+ -> ? [Escherichia coli]; pyruvate + NAD+ -> ? [Escherichia coli]
Substrates and products: 2-oxoglutarate + NADH + H+ -> L-2-hydroxyglutarate + NAD+ (stereospecific reaction) [Escherichia coli]; 4-phospho-D-erythronate + NAD+ -> 2-oxo-3-hydroxy-4-phospho-butanoate + NADH + H+ (multiple turnovers requiring 2-oxo acids for re-oxidation of NADH bound to the enzyme PdxB a coupled assay with the enzymes SerC and PdxA following in the bioyntetic pathway, overview) [Escherichia coli]; 2-oxoglutarate, oxaloacetic acid, and pyruvate are equally good subtrates for the enzyme [Escherichia coli, Escherichia coli JW2317]
Cofactors: PdxB contains tightly bound NAD+ and/or NADH that cannot be removed by extensive dialysis [Escherichia coli]; NAD+ (specific for) [Escherichia coli]; NAD+ (the released cofactor is 10% NAD+ and 90% NADH) [Escherichia coli]; NADH (specific for) [Escherichia coli]; NADH (the enzyme contains a tightly bound NADH, the released cofactor is 10% NAD+ and 90% NADH) [Escherichia coli]
Inhibitors (-): D-2-hydroxyglutarate (competitive versus 4-phospho-D-erythronate, noncompetitive versus 2-oxoglutarate) [Escherichia coli]; D-2-hydroxyglutaric acid (competitive inhibitor vs. 4-phospho-D-erythronate and a noncompetitive inhibitor vs. alpha-oxoglutarate) [Escherichia coli]; L-2-hydroxyglutaric acid [Escherichia coli]
Ki: 0.017 mM for D-2-hydroxyglutarate (pH 8.0, 22°C, recombinant enzyme, versus 2-oxoglutarate) [Escherichia coli]; 0.03 mM for D-2-hydroxyglutarate (pH 8.0, 22°C, recombinant enzyme, versus 4-phospho-D-erythronate) [Escherichia coli]
IC50: 0.102 mM for D-2-hydroxyglutaric acid (in 50 mM Tris-HCl (pH 8.0) with 50 mM NaCl, 1 mM dithiothreitol, at 22°C) [Escherichia coli]; 2 mM for L-2-hydroxyglutaric acid (in 50 mM Tris-HCl (pH 8.0) with 50 mM NaCl, 1 mM dithiothreitol, at 22°C) [Escherichia coli]
KM: 0.0029 mM for 4-phospho-D-erythronate (pH 8.0, 22°C, recombinant enzyme) [Escherichia coli]; 0.0029 mM for 4-phospho-D-erythronate (in 50 mM Tris-HCl (pH 8.0) with 50 mM NaCl, 1 mM dithiothreitol, at 22°C) [Escherichia coli]; 0.086 mM for oxaloacetic acid (in 50 mM Tris-HCl (pH 8.0) with 50 mM NaCl, 1 mM dithiothreitol, at 22°C) [Escherichia coli]; 0.093 mM for 2-oxoglutarate (in 50 mM Tris-HCl (pH 8.0) with 50 mM NaCl, 1 mM dithiothreitol, at 22°C) [Escherichia coli]; 0.128 mM for pyruvate (in 50 mM Tris-HCl (pH 8.0) with 50 mM NaCl, 1 mM dithiothreitol, at 22°C) [Escherichia coli]
kcat: 1 s-1 for 2-oxoglutarate (in 50 mM Tris-HCl (pH 8.0) with 50 mM NaCl, 1 mM dithiothreitol, at 22°C) [Escherichia coli]; 1.1 s-1 for oxaloacetic acid (in 50 mM Tris-HCl (pH 8.0) with 50 mM NaCl, 1 mM dithiothreitol, at 22°C) [Escherichia coli]; 1.3 s-1 for pyruvate (in 50 mM Tris-HCl (pH 8.0) with 50 mM NaCl, 1 mM dithiothreitol, at 22°C) [Escherichia coli]; 1.4 s-1 for 4-phospho-D-erythronate (pH 8.0, 22°C, recombinant enzyme) [Escherichia coli]; 1.4 s-1 for 4-phospho-D-erythronate (in 50 mM Tris-HCl (pH 8.0) with 50 mM NaCl, 1 mM dithiothreitol, at 22°C) [Escherichia coli]
kcat/KM: 9.9 mM-1 s-1 for pyruvate (in 50 mM Tris-HCl (pH 8.0) with 50 mM NaCl, 1 mM dithiothreitol, at 22°C) [Escherichia coli]; 11 mM-1 s-1 for 2-oxoglutarate (in 50 mM Tris-HCl (pH 8.0) with 50 mM NaCl, 1 mM dithiothreitol, at 22°C) [Escherichia coli]; 13 mM-1 s-1 for oxaloacetic acid (in 50 mM Tris-HCl (pH 8.0) with 50 mM NaCl, 1 mM dithiothreitol, at 22°C) [Escherichia coli]; 6700 mM-1 s-1 for 4-phospho-D-erythronate (pH 8.0, 22°C, recombinant enzyme) [Escherichia coli]; 6700 mM-1 s-1 for 4-phospho-D-erythronate (in 50 mM Tris-HCl (pH 8.0) with 50 mM NaCl, 1 mM dithiothreitol, at 22°C) [Escherichia coli]
Function: metabolism (pyridoxal phosphate biosynthesis in Escherichia coli is quite different from the more widely used Pdx1/Pdx2-dependent pathway. Escherichia coli uses seven enzymes in a bifurcated pathway that converts pyruvate, glyceraldehyde-3-phosphate, and erythrose-4-phosphate to pyridoxal phosphate via the intermediates 1-deoxy-D-xylulose 5-phosphate and 1-amino-propan-2-one-3-phosphate. PdxB catalyzes the second step in the biosynthesis of pyridoxal phosphate by oxidizing 4-phospho-D-erythronate to 2-oxo-3-hydroxy-4-phospho-butanoate with concomitant reduction) [Escherichia coli]
pH optimum: 8 (assay at) [Escherichia coli]
Temperature optimum: 22 °C (assay at room temperature) [Escherichia coli]
Cloning: coexpression of His-tagged PdxB, SerC, and PdxA in Escherichia coli stran BL21(DE3) [Escherichia coli]; expressed in Escherichia coli BL21(DE3) cells [Escherichia coli]
Purification: Ni-agarose column chromatography [Escherichia coli]; recombinant His-tagged PdxB from Escherichia coli stran BL21(DE3) by nickel affinity chromatography and ultrafiltration [Escherichia coli]

Sato, K.; Yoshiga, T.; Hasegawa, K. Involvement of vitamin B6 biosynthesis pathways in the insecticidal activity of Photorhabdus luminescens (2016), Appl. Environ. Microbiol., 82, 3546-3553.
Organisms: Photorhabdus luminescens, Photorhabdus luminescens DSM 15139
Function: physiological function (the pdxB gene, encoding erythronate-4-phosphate dehydrogenase, is required for de novo vitamin B6 biosynthesis. Mutation in pdxB causes growth deficiency of Photorhabdus luminescens in nutrient-poor medium, which is restored under nutrient-rich conditions or by supplementation with pyridoxal 5'-phosphate. Supplementation with pyridoxal, pyridoxine, and pyridoxamine also restores the growth of the pdxB mutant. Supplementation with pyridoxal 5'-phosphate restores the virulence-deficient phenotype against Caenorhabditis elegans) [Photorhabdus luminescens]

Enzyme: EC 1.1.1.290: 4-phosphoerythronate dehydrogenase.
Synonyms: 4-O-phosphoerythronate dehydrogenase, D-erythronate-4-phosphate dehydrogenase, erythronate-4-phosphate dehydrogenase, More, pdx gene product, PDXB, PdxB 4PE dehydrogenase, RdxB
BRENDA pathways: vitamin B6 metabolism
KEGG pathways: Vitamin B6 metabolism
MetaCyc pathways: pyridoxal 5'-phosphate biosynthesis I
Grant 1989, Names used: pdx gene product; PDXB
Schoenlein 1989, Protein: pdxB (P05459)
Schoenlein 1989, Names used: erythronate-4-phosphate dehydrogenase; pdx gene product
Lam 1990, Protein: pdxB (P05459) (K-12)
Pease 2002, Protein: pdxB (P05459)
Pease 2002, Names used: 4-O-phosphoerythronate dehydrogenase; PdxB 4PE dehydrogenase; RdxB
Ha 2006, Names used: erythronate-4-phosphate dehydrogenase
Ha 2007, Protein: pdxB (Q9I3W9) (gene pdxB)
Ha 2007, Names used: D-erythronate-4-phosphate dehydrogenase; PdxB is a member of the D-isomer specific 2-hydroxyacid dehydrogenase superfamily; PDXB
Rudolph 2010, Names used: PDXB [Escherichia coli]
Sato 2016, Protein: pdxB (Q7N2B2) [Photorhabdus luminescens, Photorhabdus luminescens DSM 15139]
Sato 2016, Names used: erythronate-4-phosphate dehydrogenase [Photorhabdus luminescens]; PDXB [Photorhabdus luminescens]